Curated chemical-gene interactions, Comparative Toxicogenomics Database (part 2 of 2)
Organism: Danio rerio

- [[chromic chloride results in increased abundance of the compound] which affects lipid metabolic process] which results in decreased abundance of Arachidonic Acid, in Embryo, Nonmammalian (PMID 36727205)
- [[chromic chloride results in increased abundance of the compound] which affects lipid metabolic process] which results in decreased abundance of Docosahexaenoic Acids, in Embryo, Nonmammalian (PMID 36727205)
- [[chromic chloride results in increased abundance of the compound] which affects lipid metabolic process] which results in decreased abundance of Eicosapentaenoic Acid, in Embryo, Nonmammalian (PMID 36727205)
- [[chromic chloride results in increased abundance of the compound] which affects lipid metabolic process] which results in decreased abundance of Leucovorin, in Embryo, Nonmammalian (PMID 36727205)
- [[chromic chloride results in increased abundance of the compound] which affects lipid metabolic process] which results in decreased abundance of Leukotriene A4, in Embryo, Nonmammalian (PMID 36727205)
- [[chromic chloride results in increased abundance of the compound] which affects lipid metabolic process] which results in decreased abundance of Palmitic Acid, in Embryo, Nonmammalian (PMID 36727205)
- [[chromic chloride results in increased abundance of the compound] which affects lipid metabolic process] which results in increased abundance of Acetylcholine, in Embryo, Nonmammalian (PMID 36727205)
- [[chromic chloride results in increased abundance of the compound] which affects lipid metabolic process] which results in increased abundance of Biliverdine, in Embryo, Nonmammalian (PMID 36727205)
- [[chromic chloride results in increased abundance of the compound] which affects lipid metabolic process] which results in increased abundance of cholesta-5,7,24-trien-3 beta-ol, in Embryo, Nonmammalian (PMID 36727205)
- [[chromic chloride results in increased abundance of the compound] which affects lipid metabolic process] which results in increased abundance of decanoic acid, in Embryo, Nonmammalian (PMID 36727205)
- [[chromic chloride results in increased abundance of the compound] which affects lipid metabolic process] which results in increased abundance of Ketoglutaric Acids, in Embryo, Nonmammalian (PMID 36727205)
- [[chromic chloride results in increased abundance of the compound] which affects lipid metabolic process] which results in increased abundance of Phosphorylcholine, in Embryo, Nonmammalian (PMID 36727205)
- [[chromic chloride results in increased abundance of the compound] which affects lipid metabolic process] which results in increased abundance of phosphorylethanolamine, in Embryo, Nonmammalian (PMID 36727205)
- [[Potassium Dichromate results in increased abundance of the compound] which affects lipid metabolic process] which results in decreased abundance of 15-deoxy-delta(12,14)-prostaglandin J2, in Embryo, Nonmammalian (PMID 36727205)
- [[Potassium Dichromate results in increased abundance of the compound] which affects lipid metabolic process] which results in decreased abundance of 20-carboxyleukotriene B4, in Embryo, Nonmammalian (PMID 36727205)
- [[Potassium Dichromate results in increased abundance of the compound] which affects lipid metabolic process] which results in decreased abundance of 5,12,20-trihydroxy-6,8,10,14-eicosatetraenoic acid, in Embryo, Nonmammalian (PMID 36727205)
- [[Potassium Dichromate results in increased abundance of the compound] which affects lipid metabolic process] which results in decreased abundance of alpha-glycerophosphoric acid, in Embryo, Nonmammalian (PMID 36727205)
- [[Potassium Dichromate results in increased abundance of the compound] which affects lipid metabolic process] which results in decreased abundance of Arachidonic Acid, in Embryo, Nonmammalian (PMID 36727205)
- [[Potassium Dichromate results in increased abundance of the compound] which affects lipid metabolic process] which results in decreased abundance of Docosahexaenoic Acids, in Embryo, Nonmammalian (PMID 36727205)
- [[Potassium Dichromate results in increased abundance of the compound] which affects lipid metabolic process] which results in decreased abundance of Eicosapentaenoic Acid, in Embryo, Nonmammalian (PMID 36727205)
- [[Potassium Dichromate results in increased abundance of the compound] which affects lipid metabolic process] which results in decreased abundance of Leucovorin, in Embryo, Nonmammalian (PMID 36727205)
- [[Potassium Dichromate results in increased abundance of the compound] which affects lipid metabolic process] which results in decreased abundance of Leukotriene A4, in Embryo, Nonmammalian (PMID 36727205)
- [[Potassium Dichromate results in increased abundance of the compound] which affects lipid metabolic process] which results in decreased abundance of Palmitic Acid, in Embryo, Nonmammalian (PMID 36727205)
- [[Potassium Dichromate results in increased abundance of the compound] which affects lipid metabolic process] which results in increased abundance of Acetylcholine, in Embryo, Nonmammalian (PMID 36727205)
- [[Potassium Dichromate results in increased abundance of the compound] which affects lipid metabolic process] which results in increased abundance of Biliverdine, in Embryo, Nonmammalian (PMID 36727205)
- [[Potassium Dichromate results in increased abundance of the compound] which affects lipid metabolic process] which results in increased abundance of cholesta-5,7,24-trien-3 beta-ol, in Embryo, Nonmammalian (PMID 36727205)
- [[Potassium Dichromate results in increased abundance of the compound] which affects lipid metabolic process] which results in increased abundance of decanoic acid, in Embryo, Nonmammalian (PMID 36727205)
- [[Potassium Dichromate results in increased abundance of the compound] which affects lipid metabolic process] which results in increased abundance of Ketoglutaric Acids, in Embryo, Nonmammalian (PMID 36727205)
- [[Potassium Dichromate results in increased abundance of the compound] which affects lipid metabolic process] which results in increased abundance of Phosphorylcholine, in Embryo, Nonmammalian (PMID 36727205)
- [[Potassium Dichromate results in increased abundance of the compound] which affects lipid metabolic process] which results in increased abundance of phosphorylethanolamine, in Embryo, Nonmammalian (PMID 36727205)
- [Arsenic Trioxide results in increased abundance of Arsenic] promotes the reaction [[[potassium chromate(VI) results in increased abundance of the compound] which results in increased lipid oxidation] which results in increased abundance of Malondialdehyde], in Liver (PMID 38402821)
- [[potassium chromate(VI) results in increased abundance of the compound] co-treated with [Arsenic Trioxide results in increased abundance of Arsenic]] results in increased lipid oxidation, in Liver (PMID 38402821)
- [[[potassium chromate(VI) results in increased abundance of the compound] co-treated with [Arsenic Trioxide results in increased abundance of Arsenic]] results in increased lipid oxidation] which results in increased abundance of Malondialdehyde, in Liver (PMID 38402821)
- [potassium chromate(VI) results in increased abundance of the compound] promotes the reaction [[[Arsenic Trioxide results in increased abundance of Arsenic] which results in increased lipid oxidation] which results in increased abundance of Malondialdehyde], in Liver (PMID 38402821)
- [potassium chromate(VI) results in increased abundance of the compound] which results in increased lipid oxidation, in Liver (PMID 38402821)
- [[potassium chromate(VI) results in increased abundance of the compound] which results in increased lipid oxidation] which results in increased abundance of Malondialdehyde, in Liver (PMID 38402821)
- [chromic chloride results in increased abundance of the compound] which affects locomotion involved in locomotory behavior, in Embryo, Nonmammalian (PMID 36727205)
- [Potassium Dichromate results in increased abundance of the compound] which affects locomotion involved in locomotory behavior, in Embryo, Nonmammalian (PMID 36727205)
- Arsenic promotes the reaction [[the compound affects nucleate erythrocyte maturation] which results in increased micronucleus organization], in Erythrocytes (PMID 39826661)
- [the compound affects nucleate erythrocyte maturation] which results in increased micronucleus organization, in Erythrocytes (PMID 39826661)
- the compound promotes the reaction [[Arsenic affects nucleate erythrocyte maturation] which results in increased micronucleus organization], in Erythrocytes (PMID 39826661)
- [[potassium chromate(VI) results in increased abundance of the compound] co-treated with [Arsenic Trioxide results in increased abundance of Arsenic]] results in increased necrotic cell death, in Liver (PMID 38402821)
- [potassium chromate(VI) results in increased abundance of the compound] which results in increased necrotic cell death, in Liver (PMID 38402821)
- Arsenic promotes the reaction [[the compound affects nucleate erythrocyte maturation] which results in increased regulation of nucleus organization], in Erythrocytes (PMID 39826661)
- the compound affects nucleate erythrocyte maturation, in Erythrocytes (PMID 39826661)
- [the compound affects nucleate erythrocyte maturation] which affects regulation of nucleus organization, in Erythrocytes (PMID 39826661)
- the compound promotes the reaction [[Arsenic affects nucleate erythrocyte maturation] which results in increased regulation of nucleus organization], in Erythrocytes (PMID 39826661)
- [chromic chloride results in increased abundance of the compound] which affects purine nucleoside metabolic process, in Embryo, Nonmammalian (PMID 36727205)
- [[chromic chloride results in increased abundance of the compound] which affects purine nucleoside metabolic process] which results in decreased abundance of Adenosine, in Embryo, Nonmammalian (PMID 36727205)
- [[chromic chloride results in increased abundance of the compound] which affects purine nucleoside metabolic process] which results in decreased abundance of Deoxyadenosines, in Embryo, Nonmammalian (PMID 36727205)
- [[chromic chloride results in increased abundance of the compound] which affects purine nucleoside metabolic process] which results in decreased abundance of deoxyinosine, in Embryo, Nonmammalian (PMID 36727205)
- [[chromic chloride results in increased abundance of the compound] which affects purine nucleoside metabolic process] which results in increased abundance of Inosine, in Embryo, Nonmammalian (PMID 36727205)
- [Potassium Dichromate results in increased abundance of the compound] which affects purine nucleoside metabolic process, in Embryo, Nonmammalian (PMID 36727205)
- [[Potassium Dichromate results in increased abundance of the compound] which affects purine nucleoside metabolic process] which results in decreased abundance of Adenosine, in Embryo, Nonmammalian (PMID 36727205)
- [[Potassium Dichromate results in increased abundance of the compound] which affects purine nucleoside metabolic process] which results in decreased abundance of Deoxyadenosines, in Embryo, Nonmammalian (PMID 36727205)
- [[Potassium Dichromate results in increased abundance of the compound] which affects purine nucleoside metabolic process] which results in decreased abundance of deoxyinosine, in Embryo, Nonmammalian (PMID 36727205)
- [[Potassium Dichromate results in increased abundance of the compound] which affects purine nucleoside metabolic process] which results in increased abundance of Inosine, in Embryo, Nonmammalian (PMID 36727205)
- [chromic chloride results in increased abundance of the compound] which affects purine nucleotide metabolic process, in Embryo, Nonmammalian (PMID 36727205)
- [[chromic chloride results in increased abundance of the compound] which affects purine nucleotide metabolic process] which results in decreased abundance of 2'-deoxy-5'-adenosine monophosphate, in Embryo, Nonmammalian (PMID 36727205)
- [[chromic chloride results in increased abundance of the compound] which affects purine nucleotide metabolic process] which results in increased abundance of Adenosine Monophosphate, in Embryo, Nonmammalian (PMID 36727205)
- [[chromic chloride results in increased abundance of the compound] which affects purine nucleotide metabolic process] which results in increased abundance of Guanosine Monophosphate, in Embryo, Nonmammalian (PMID 36727205)
- [[chromic chloride results in increased abundance of the compound] which affects purine nucleotide metabolic process] which results in increased abundance of Guanosine Triphosphate, in Embryo, Nonmammalian (PMID 36727205)
- [[chromic chloride results in increased abundance of the compound] which affects purine nucleotide metabolic process] which results in increased abundance of NADP, in Embryo, Nonmammalian (PMID 36727205)
- [Potassium Dichromate results in increased abundance of the compound] which affects purine nucleotide metabolic process, in Embryo, Nonmammalian (PMID 36727205)
- [[Potassium Dichromate results in increased abundance of the compound] which affects purine nucleotide metabolic process] which results in decreased abundance of 2'-deoxy-5'-adenosine monophosphate, in Embryo, Nonmammalian (PMID 36727205)
- [[Potassium Dichromate results in increased abundance of the compound] which affects purine nucleotide metabolic process] which results in increased abundance of Adenosine Monophosphate, in Embryo, Nonmammalian (PMID 36727205)
- [[Potassium Dichromate results in increased abundance of the compound] which affects purine nucleotide metabolic process] which results in increased abundance of Guanosine Monophosphate, in Embryo, Nonmammalian (PMID 36727205)
- [[Potassium Dichromate results in increased abundance of the compound] which affects purine nucleotide metabolic process] which results in increased abundance of Guanosine Triphosphate, in Embryo, Nonmammalian (PMID 36727205)
- [[Potassium Dichromate results in increased abundance of the compound] which affects purine nucleotide metabolic process] which results in increased abundance of NADP, in Embryo, Nonmammalian (PMID 36727205)
- [Arsenic Trioxide results in increased abundance of Arsenic] promotes the reaction [[[potassium chromate(VI) results in increased abundance of the compound] which results in increased reactive oxygen species metabolic process] which results in increased abundance of Reactive Oxygen Species], in Liver (PMID 38402821)
- [potassium chromate(VI) results in increased abundance of the compound] promotes the reaction [[[Arsenic Trioxide results in increased abundance of Arsenic] which results in increased reactive oxygen species metabolic process] which results in increased abundance of Reactive Oxygen Species], in Liver (PMID 38402821)
- [potassium chromate(VI) results in increased abundance of the compound] which results in increased reactive oxygen species metabolic process, in Liver (PMID 38402821)
- [[potassium chromate(VI) results in increased abundance of the compound] which results in increased reactive oxygen species metabolic process] which results in increased abundance of Reactive Oxygen Species, in Liver (PMID 38402821)
- [[potassium chromate(VI) results in increased abundance of the compound] co-treated with [Arsenic Trioxide results in increased abundance of Arsenic]] affects regulation of cell size, in Liver (PMID 38402821)
- [potassium chromate(VI) results in increased abundance of the compound] which affects regulation of cell size, in Liver (PMID 38402821)
- [chromic chloride results in increased abundance of the compound] which affects xanthine metabolic process, in Embryo, Nonmammalian (PMID 36727205)
- [[chromic chloride results in increased abundance of the compound] which affects xanthine metabolic process] which results in decreased abundance of xanthosine, in Embryo, Nonmammalian (PMID 36727205)
- [Potassium Dichromate results in increased abundance of the compound] which affects xanthine metabolic process, in Embryo, Nonmammalian (PMID 36727205)
- [[Potassium Dichromate results in increased abundance of the compound] which affects xanthine metabolic process] which results in decreased abundance of xanthosine, in Embryo, Nonmammalian (PMID 36727205)

Compound: Chromium (MeSH D002857)
